# KCTD5 protein (gene KCTD5, UniProt A5PKG7, BMDBP02621)

Organism: Bos taurus
Type: enzyme
General function: Involved in protein binding

## Associated metabolites
Potassium